Pathway: chorismate biosynthesis
Organism: Streptococcus thermophilus (strain CNRZ 1066)

Class: Metabolic intermediate biosynthesis

Sub-pathway: chorismate from D-erythrose 4-phosphate and phosphoenolpyruvate
Step 2 of 7: 3-dehydroquinate synthase, gene aroB (str0640), UniProt Q5M0M0, EC 4.2.3.4
  7-phospho-2-dehydro-3-deoxy-D-arabino-heptonate = 3-dehydroquinate + phosphate [RHEA:21968]
  Cofactors: Co(2+), Zn(2+), NAD(+)
  Location: Cytoplasm
  Function: Catalyzes the conversion of 3-deoxy-D-arabino-heptulosonate 7-phosphate (DAHP) to dehydroquinate (DHQ).
  Evidence for the pathway: by sequence model
Step 3 of 7: 3-dehydroquinate dehydratase, gene aroD (str0638), UniProt Q5M0M2, EC 4.2.1.10
  3-dehydroquinate = 3-dehydroshikimate + H2O [RHEA:21096]
  Evidence for the pathway: by sequence model
Step 6 of 7: 3-phosphoshikimate 1-carboxyvinyltransferase, gene aroA (str0645), UniProt Q5M0L5, EC 2.5.1.19
  3-phosphoshikimate + phosphoenolpyruvate => 5-O-(1-carboxyvinyl)-3-phosphoshikimate + phosphate [RHEA:21256]
  Location: Cytoplasm
  Evidence for the pathway: by sequence model
Step 7 of 7: Chorismate synthase, gene aroC (str0641), UniProt Q5M0L9, EC 4.2.3.5
  5-O-(1-carboxyvinyl)-3-phosphoshikimate = chorismate + phosphate [RHEA:21020]
  Cofactors: FMNH2
  Evidence for the pathway: by sequence model
